Receptor: SLAMF6
Organism: Homo sapiens
Protein name: SLAM family member 6

Ligands in cell-cell communication lists:
- SLAMF6 (SLAM family member 6): listed by ConnectomeDB2025, ICELLNET v2, connectomeDB2020; SLAM; plasma membrane ligand; PMID 15879084, 15153464, 31315913